Regulon: ykoK regulon
Species: Mycobacterium tuberculosis H37Rv
Database: RegPrecise 3
Biological process: Magnesium homeostasis
Effector: Magnesium ion, (Mg2+)
Regulator family: RF00380
Regulog: ykoK - Mycobacteriaceae
Regulator type: RNA regulatory element
Size: 3 genes in 2 operons
Method: comparative genomics reconstruction; positions are relative to the first gene's start codon

Regulated operons:
Operon PE20-ppe
  Element: AAGCACCTCGCTAGG... at -476 (score 131.7)
  PE20 (Rv1806): PE-PGRS family protein
  ppe (Rv1807): PPE family protein
Operon Rv1535
  Element: AAGCACCTCGTTAGG... at -466 (score 141.4)
  Rv1535: Hypothetical protein
